Pathway figure: ID3 regulated adipocyte proliferation
Paper: Inhibitor of Differentiation-3 and Estrogenic Endocrine Disruptors: Implications for Susceptibility to Obesity and Metabolic Disorders. Mayur Doke, et al. Biomed Res Int. 2018;2018:6821601. PMC5817379, F2
Automatic matches of the figure's words to Homo sapiens gene names (unchecked): DST, VEGFB, VEGFA, CD36, VEGFC, PGF, ID3, MERTK, VEGFD

Caption: ID3 regulated adipocyte proliferation. EEDs are known to increase mitochondrial reactive oxygen species production. Since ID3 is redox-sensitive protein, ROS increases ID3 expression. ID3 binds to E12 protein and releases the repression of transcription of downstream genes like VEGF which may induce angiogenesis. This may share a similar pathway with HFD-induced obesity model in which ID3 increases obesity based on angiogenesis that support adipocyte proliferation. The scheme shows ID3 transcription regulation of genes involved genes in HFD-obesity.
